POU4F1 (POU class 4 homeobox 1)
Signalling relations curated in SPIKE. Organism: Homo sapiens.

Interacts with: EWSR1 (IP) [PMID 16713569]